Reaction: 2-deoxy-2-fluoro-beta-D-galactose (MNXM34992) [side 1] = 2-deoxy-2-fluoro-beta-D-galactose (MNXM34992) [side 2]
Mass and charge balanced. Transport between compartments.

The same reaction in each source database:
- ModelSEED: 2-deoxy-2-fluoro-beta-D-galactopyranosyl fluoride [outside] = 2-deoxy-2-fluoro-beta-D-galactopyranosyl fluoride [inside]

Names: TRANS-RXNAVI-26433.ce.brachyexp.CPD0-1297_CPD0-1297

Source identifiers: ModelSEED rxn29459
MetaNetX MNXR178790
